MNXR201849: reaction in the MetaNetX namespace

Reaction: S-adenosyl-L-homocysteine (MNXM1102167) + H(+) (MNXM1) + rhamnacene (MNXM80755) = S-adenosyl-L-methionine (MNXM1363767) + isorhamnetin (MNXM8774)
Mass and charge balanced.

The same reaction in each source database:
- Rhea 73123: isorhamnetin + S-adenosyl-L-methionine = rhamnacene + S-adenosyl-L-homocysteine + H(+)
